Caption: Chemotherapeutic drugs, such as DOX and CPT, stimulate AKT/XBP1 and then induce GFAT through upregulation of the HBP and O-GlcNAcylation. Excess O-GlcNAc leads to cell survival by inhibiting the apoptotic function of caspases and activating pro-survival transcription factors, such as NF-κB and AKT
Paper: O-GlcNAc elevation through activation of the hexosamine biosynthetic pathway enhances cancer cell chemoresistance. Yubo Liu, et al. Cell Death Dis. 2018 May;9(5):485. PMC5924752, Fig. 6
Pathway figure: O-GlcNAc elevation through activation of the hexosamine biosynthetic pathway enhances cancer cell chemoresistance
